One subsystem of iSB619, a genome-scale metabolic model of Staphylococcus aureus subsp. aureus N315: 1 reaction and 1 gene.

- H+ + L-Lysine => 1,5-Diaminopentane + CO2 in the cytosol. Lysine decarboxylase (EC 4.1.1.18), encoded by SA_RS02530.

Subsystem: Threonine and Lysine Metabolism